L-alanine degradation II (to D-lactate)

Organisms with evidence: [Clostridium] propionicum
Source: MetaCyc

Steps:
1. L-alanine + 2-oxoglutarate <=> pyruvate + L-glutamate (EC 2.6.1.2; ALANINE-AMINOTRANSFERASE-RXN)
   enzyme: alanine:2-oxoglutarate aminotransferase [Arabidopsis thaliana], encoded by AOAT1 (At1g23310), AOAT2 (At1g70580)
   enzyme: alanine transaminase, gene not recorded
   enzyme: glutamate—pyruvate aminotransferase [Escherichia coli], encoded by alaA (b2290), alaC (b2379); located in cytosol
   enzyme: alanine aminotransferase [Homo sapiens], encoded by GPT (P24298); cofactors: pyridoxal 5'-phosphate; located in cytosol
   enzyme: L-alanine:2-oxoglutarate aminotransferase [Arabidopsis thaliana], encoded by TAA1 (At1g70560); located in cytoplasm
   enzyme: glutamate—pyruvate aminotransferase, gene not recorded (protein glutamate—pyruvate aminotransferase AlaB)
   enzyme: alanine aminotransferase [Pyrococcus furiosus], encoded by aat (Q9P9M8)
   enzyme: alanine transaminase [Panicum miliaceum], encoded by AlaAT-2 (P34106)
   enzyme: alanine aminotransferase [Homo sapiens], encoded by GPT2 (Q8TD30); located in cytosol
   enzyme: alanine aminotransferase [Escherichia coli], encoded by alaB
2. pyruvate + NADH + H+ <=> (R)-lactate + NAD+ (EC 1.1.1.28; DLACTDEHYDROGNAD-RXN)
   enzyme: D-lactate dehydrogenase [Chlamydomonas reinhardtii], encoded by LDH1 (B0LUZ5)
   enzyme: D-lactate dehydrogenase, gene not recorded (protein D-lactate dehydrogenase subunit); inhibited by arsenate, Mg2+, hydroxylamine, ATP, 2,4-dinitrophenol, EDTA, azide
   enzyme: D-lactate dehydrogenase [Leuconostoc mesenteroides], encoded by D-ldh (P51011)
   enzyme: D-lactate dehydrogenase [Lactobacillus plantarum], encoded by ldhD (lp_2057); cofactors: NAD+
   enzyme: D-lactate dehydrogenase [Escherichia coli], encoded by ldhA (b1380); activated by 2-oxobutanoate, pyruvate (allosteric); inhibited by ATP, oxamate (mixed); located in cytosol
   enzyme: D-lactate dehydrogenase [Enterococcus faecium], encoded by vanH (Q7B609)
3. L-glutamate + H2O + NAD+ <=> 2-oxoglutarate + ammonium + NADH + H+ (EC 1.4.1.2; GLUTAMATE-DEHYDROGENASE-RXN)
   enzyme: glutamate dehydrogenase (NAD-dependent), gene not recorded (protein glutamate dehydrogenase α subunit)
   enzyme: NAD-dependent glutamate dehydrogenase [Saccharomyces cerevisiae], encoded by GDH2 (YDL215C)
   enzyme: glutamate dehydrogenase (NAD-dependent), gene not recorded (protein NAD-glutamate dehydrogenase subunit); activated by L-arginine, L-threonine, L-serine, L-lysine, L-histidine, L-methionine, L-asparagine, glycine, L-tryptophan, L-cysteine, L-valine, L-glutamine, L-alanine, L-tyrosine, L-leucine, L-aspartate, L-phenylalanine, L-isoleucine; inhibited by oxaloacetate (noncompetitive), hydroxylamine (competitive), adipate (competitive), succinate (noncompetitive), NADP+ (noncompetitive), glutarate (competitive), L-glutamate (noncompetitive), NADH (competitive), fumarate (noncompetitive), 2-oxoglutarate, (S)-malate (noncompetitive)
   enzyme: glutamate dehydrogenase, gene not recorded (protein glutamate dehydrogenase subunit)
   enzyme: glutamate dehydrogenase (NAD-dependent) [Arabidopsis thaliana], encoded by GDH2 (At5g07440)
   enzyme: glutamate dehydrogenase (NAD-dependent) [Peptoniphilus asaccharolyticus], encoded by gdhA (P28997)
   enzyme: glutamate dehydrogenase [Halobacterium salinarum], encoded by gdhA
   enzyme: glutamate dehydrogenase [Arabidopsis thaliana], encoded by GDH1
   follows step 1

Genes (18): AOAT1, alaA, GPT, TAA1, aat, AlaAT-2, alaC, GPT2, AOAT2, alaB, LDH1, D-ldh, ldhD, ldhA, vanH, GDH2, gdhA, GDH1

Identifier: ALACAT2-PWY
Pathway class: L-alanine Degradation
Expected taxonomic range: Viridiplantae; Bacillota
References: PMID 12603323, 6586495, 11784332

Summary:
Some anaerobic bacteria can ferment amino acids. [Clostridium] propionicum can ferment L-alanine as shown in this pathway and the associated pathway link. The amino group of L-alanine is transferred to 2-oxoglutarate, resulting in the formation of pyruvate and L-glutamate. 2-oxoglutarate is regenerated by NAD-dependent glutamate dehydrogenase, producing ammonia.

pyruvate is reduced to (R)-lactate ((R)-lactate), which is subsequently reduced to propanoate. Pyruvate can also be oxidized to acetate and CO2 [PMID 6586495, 12603323, 11784332].

For information about the full pathway, see L-alanine fermentation to propanoate and acetate.
